Tetrahydrofolate interconversion in Burkholderia multivorans (strain ATCC 17616 / 249)

Class: One-carbon metabolism

Member: Bifunctional protein FolD, gene folD (Bmul_1130), UniProt A9AGS9, EC 1.5.1.5, 3.5.4.9
  (6R)-5,10-methylene-5,6,7,8-tetrahydrofolate + NADP(+) = (6R)-5,10-methenyltetrahydrofolate + NADPH [RHEA:22812]
  (6R)-5,10-methenyltetrahydrofolate + H2O = (6R)-10-formyltetrahydrofolate + H(+) [RHEA:23700]
  Function: Catalyzes the oxidation of 5,10-methylenetetrahydrofolate to 5,10-methenyltetrahydrofolate and then the hydrolysis of 5,10-methenyltetrahydrofolate to 10-formyltetrahydrofolate.
  Evidence for the pathway: by sequence model
